L-asparagine biosynthesis in Actinobacillus pleuropneumoniae serotype 3 (strain JL03)

Class: Amino-acid biosynthesis

Sub-pathway: L-asparagine from L-aspartate (ammonia route)
Step 1 of 1: Aspartate--ammonia ligase, gene asnA (APJL_1876), UniProt B0BT12, EC 6.3.1.1
  L-aspartate + NH4(+) + ATP = L-asparagine + AMP + diphosphate + H(+) [RHEA:11372]
  Location: Cytoplasm
  Evidence for the pathway: by sequence model
